Caption: miR501-5p functions as a balance in the modulation of cell survival and apoptosis in clear cell renal carcinoma. The overexpression of miR501-5p promoted cell growth and survival by activation of mTOR signaling. The reduction of miR501-5p expression caused the activation of the apoptotic pathway by p53 activation and mTOR inhibition.
Paper: Differential expression of microRNA501-5p affects the aggressiveness of clear cell renal carcinoma. Alessandra Mangolini, et al. FEBS Open Bio. 2014;4:952-965. PMC4241533, F8
Pathway figure: miR501-5p functions as a balance in the modulation of cell survival and apoptosis in clear cell renal carcinoma
